Organism: Homo sapiens
Source: OmniPath curated transcription factor targets

Targets, with the resources that list them (13):
- CXCR4 (C-X-C motif chemokine receptor 4): CollecTRI, DoRothEA, ExTRI, TRRUST; PMID 18568019
- GFI1 (growth factor independent 1 transcriptional repressor): CollecTRI, DoRothEA, TRRUST; PMID 19723763
- RSAD2 (radical S-adenosyl methionine domain containing 2): CollecTRI, SIGNOR; PMID 19523849
- SOX9 (SRY-box transcription factor 9): CollecTRI, DoRothEA, TRRUST; PMID 21547890
- LEF1 (lymphoid enhancer binding factor 1): CollecTRI, DoRothEA, Pavlidis2021, TRRUST; PMID 19723763
- ID2 (inhibitor of DNA binding 2): CollecTRI, DoRothEA, TRRUST; PMID 19723763
- CCNA2 (cyclin A2): CollecTRI, DoRothEA, DoRothEA-A, ExTRI, KEGG, PAZAR, TRRUST; PMID 10023668, 11920165, 14527952, 18504436, 20731660
- BID (BH3 interacting domain death agonist): CollecTRI, DoRothEA, GEREDB, TRRUST; PMID 14769944, 20731660
- CRABP1 (cellular retinoic acid binding protein 1): CollecTRI, DoRothEA, ExTRI, TRRUST; PMID 18000064
- MPL (MPL proto-oncogene, thrombopoietin receptor): CollecTRI, ExTRI, PAZAR; PMID 12242665
- CEBPA (CCAAT enhancer binding protein alpha): CollecTRI, DoRothEA, TRRUST; PMID 19723763
- BCL2 (BCL2 apoptosis regulator): CollecTRI, DoRothEA, TRRUST; PMID 14769944
- CDC6 (cell division cycle 6): PAZAR; PMID 18504436

Transcription factor: ZBTB16 (zinc finger and BTB domain containing 16)
